palmitate:CoA ligase (AMP-forming)
KEGG reaction R01280

[Equation]
ATP + Hexadecanoic acid + CoA <=> AMP + Palmitoyl-CoA + Diphosphate

[Compounds]
  ATP (C00002, C10H16N5O13P3)
  CoA (C00010, C21H36N7O16P3S)
  Diphosphate (C00013, H4P2O7)
  AMP (C00020, C10H14N5O7P)
  Palmitoyl-CoA (C00154, C37H66N7O17P3S)
  Hexadecanoic acid (C00249, C16H32O2)

[Substrate-product pairs]
  CoA / Palmitoyl-CoA (RC00004)
  Palmitoyl-CoA / Hexadecanoic acid (RC00014)

[Pathways]
  Fatty acid biosynthesis (map00061)
  Fatty acid degradation (map00071)
  Metabolic pathways (map01100)
  Fatty acid metabolism (map01212)

[Modules]
  beta-Oxidation, acyl-CoA synthesis (M00086)

[Enzymes]
  long-chain-fatty-acid---CoA ligase (EC 6.2.1.3)

[Orthologs]
  long-chain-fatty-acid---CoA ligase (ACSL, fadD, K01897): human ACSL1, ACSL3, ACSL4, ACSL6, ACSL5; budding yeast FAA2, FAA3, FAA4, FAA1; Arabidopsis LACS2, LACS3, LACS9, LACS8, LACS1, LACS6, AAE16, AT4G11030, AAE15, LACS4, LACS7; E. coli fadD
  long-chain-fatty-acid---CoA ligase (ACSBG, K15013): human ACSBG1, ACSBG2
  long-chain-fatty-acid---CoA ligase (fadD13, K28161)

[Cross-references]
  RHEA: 30754
